A KEGG ortholog group

## Reactions catalysed
- 1-Phosphatidyl-1D-myo-inositol 3,5-bisphosphate + H2O <=> 1-Phosphatidyl-1D-myo-inositol 5-phosphate + Orthophosphate (R10928)

## Pathways
- Inositol phosphate metabolism (map00562)
- Metabolic pathways (map01100)
- Phosphatidylinositol signaling system (map04070)
- Autophagy - animal (map04140)

## Functional classification
- KEGG Orthology (KO) > Brite Hierarchies > Protein families: metabolism > Protein phosphatases and associated proteins
- Enzymes > 3. Hydrolases > 3.1  Acting on ester bonds > 3.1.3  Phosphoric-monoester hydrolases > 3.1.3.48  protein-tyrosine-phosphatase
- Enzymes > 3. Hydrolases > 3.1  Acting on ester bonds > 3.1.3  Phosphoric-monoester hydrolases > 3.1.3.64  phosphatidylinositol-3-phosphatase
- Enzymes > 3. Hydrolases > 3.1  Acting on ester bonds > 3.1.3  Phosphoric-monoester hydrolases > 3.1.3.95  phosphatidylinositol-3,5-bisphosphate 3-phosphatase
- Protein phosphatases and associated proteins > Protein tyrosine phosphatases (PTPs) > Class I PTPs (Dual specificity phosphatases) > Myotubularins

This ortholog is myotubularin-related protein 3/4.
KEGG ortholog K18082
Symbol: MTMR3_4, ZFYVE10_11
EC: 3.1.3.48, 3.1.3.64, 3.1.3.95

## Genes in model organisms
- Homo sapiens (human): MTMR3, MTMR4
- Mus musculus (house mouse): Mtmr4, Mtmr3
- Drosophila melanogaster (fruit fly): CG3632
- Caenorhabditis elegans (nematode): mtm-3
- Rattus norvegicus (rat): Mtmr4, Mtmr3
- Danio rerio (zebrafish): 100333801, mtmr4, mtmr3

## Cross-references
- GO: 0004725 0004438 0052629

## References
- Walker DM et al. Characterization of MTMR3. an inositol lipid 3-phosphatase with novel substrate specificity. Curr Biol 11:1600-5 (2001) doi:10.1016/S0960-9822(01)00501-2
- Zhao R et al. FYVE-DSP2, a FYVE domain-containing dual specificity protein phosphatase that dephosphorylates phosphotidylinositol 3-phosphate. Exp Cell Res 265:329-38 (2001) doi:10.1006/excr.2001.5185
